Fkbp5 (MGI:MGI:104670)
Organism: Mus musculus
Type: Gene Ontology causal activity model

Annotated activities:
- Fkbp5 acts causally upstream of or within response to bacterium [expression pattern: PMID 23012479]